Pathway: 1-deoxy-D-xylulose 5-phosphate biosynthesis
Organism: Psychrobacter arcticus (strain DSM 17307 / VKM B-2377 / 273-4)

Class: Metabolic intermediate biosynthesis

Sub-pathway: 1-deoxy-D-xylulose 5-phosphate from D-glyceraldehyde 3-phosphate and pyruvate
Step 1 of 1: 1-deoxy-D-xylulose-5-phosphate synthase, gene dxs (Psyc_0221), UniProt Q4FV64, EC 2.2.1.7
  D-glyceraldehyde 3-phosphate + pyruvate + H(+) = 1-deoxy-D-xylulose 5-phosphate + CO2 [RHEA:12605]
  Cofactors: Mg(2+), thiamine diphosphate
  Evidence for the pathway: by sequence model
